Organism: Homo sapiens

Receptors in cell-cell communication lists:
- ADORA1 (Adenosine receptor A1): listed by OmniPath ligrecextra; PMID 32514148
- ADORA2A (Adenosine receptor A2a): listed by OmniPath ligrecextra; PMID 32514148
- ADORA2B (Adenosine receptor A2b): listed by OmniPath ligrecextra; PMID 32514148
- ADORA3 (Adenosine receptor A3): listed by OmniPath ligrecextra; PMID 32514148

Ligand: NT5E+SLC29A1